Pathway figure: ETA, ETB and SGLT2 immunofluorescence co-localization in control (A) and PSC (B) livers (C)
Paper: Localization of the therapeutic targets for endothelin receptor antagonists and sodium-glucose co-transporter 2 inhibitors in the chronic liver disease, primary sclerosing cholangitis. Rhoda E. Kuc, et al. Front Pharmacol. 2025;16(NA). PMC12516093, F15

Caption: Summary of ETA, ETB and SGLT2 immunofluorescence co-localization in control (A) and PSC (B) livers (C). Summary of hypotheses for the action of ETA antagonist zibotentan blocking angiocrine signalling and fibroblast activation (solid-dashed arrow) and SGLT2 inhibitor dapagliflozin bloking biliary glucose reabsorption (solid-dashed arrow) in PSC liver disease patients, while maintaining beneficial action of ET-1 activating the ETB pathway (solid arrow)
